Reaction: 6 NADH + 7 acetyl-CoA + 5 H2O2 = 6 CoA + 5 O2 + tetradecenoyl-CoA + 6 NAD(+) + 6 H2O
Not balanced or not checked.
Compounds:
- NADH (MNXM10; chebi:57945), C21H27N7O14P2, charge -2, SMILES NC(=O)C1=CN([C@@H]2O[C@H](COP(=O)([O-])OP(=O)([O-])OC[C@H]3O[C@@H](N4C=NC5=C4N=CN=C5N)[C@H](O)[C@@H]3O)[C@@H](O)[C@H]2O)C=CC1
- acetyl-CoA (MNXM1104266; chebi:57288), C23H34N7O17P3S, charge -4, SMILES CC(=O)SCCNC(=O)CCNC(=O)[C@H](O)C(C)(C)COP(=O)([O-])OP(=O)([O-])OC[C@H]1O[C@@H](N2C=NC3=C2N=CN=C3N)[C@H](O)[C@@H]1OP(=O)([O-])[O-]
- H2O2 (MNXM732620; chebi:16240), H2O2, charge 0, SMILES [H]OO[H]
- CoA (MNXM727276; chebi:57287), C21H32N7O16P3S, charge -4, SMILES CC(C)(COP(=O)([O-])OP(=O)([O-])OC[C@H]1O[C@@H](N2C=NC3=C2N=CN=C3N)[C@H](O)[C@@H]1OP(=O)([O-])[O-])[C@@H](O)C(=O)NCCC(=O)NCCS
- O2 (MNXM735438; chebi:15379), O2, charge 0, SMILES O=O
- tetradecenoyl-CoA (MNXM83848; chebi:26900)
- NAD(+) (MNXM8; chebi:57540), C21H26N7O14P2, charge -1, SMILES NC(=O)C1=CC=C[N+]([C@@H]2O[C@H](COP(=O)([O-])OP(=O)([O-])OC[C@H]3O[C@@H](N4C=NC5=C4N=CN=C5N)[C@H](O)[C@@H]3O)[C@@H](O)[C@H]2O)=C1
- H2O (WATER; mnx:WATER), H2O, charge 0, SMILES [H]O[H]

The same reaction in each source database:
- ModelSEED: 6 H2O + 6 NAD + 5 O2 + 6 CoA + Tetradecenoyl-CoA = 6 NADH + 7 Acetyl-CoA + 5 H2O2 + 7 H+

Names: Fatty acid oxidation; FAO141p_odd; Fatty acid oxidation (double bond on odd num. carbon)

Source identifiers: ModelSEED rxn09471
MetaNetX MNXR136051
